Atp6v0a1, ATPase, H+ transporting, lysosomal V0 subunit A1 (Mus musculus)

Lipid-related gene in the LIPID MAPS Proteome Database (LMP000663). Gene ID 11975. UniProt Q3TXT5.

Synonyms: AA959968; ATP6a1; Atp6n1; Atp6n1a; Atpv0a1; Vpp-1; Vpp1
Map Location: 11 D 11 64.04 cM
Function: Essential component of the vacuolar proton pump (V- ATPase), a multimeric enzyme that catalyzes the translocation of protons across the membranes. Required for assembly and activity of the V-ATPase.
Similarity: Belongs to the V-ATPase 116 kDa subunit family.
GO function: hydrogen ion transmembrane transporter activity (IEA)
GO process: ATP hydrolysis coupled proton transport (IEA)
GO component: cytoplasm (IDA); vacuolar proton-transporting V-type ATPase, V0 domain (IEA)
Domains: V-ATPase_116kDa_su; V-type_ATPase_116kDa_su_euka